EC 3.1.4.4: phospholipase D (BRENDA) (part 8 of 23)

Metals and ions (continued):
- NaCl (when rice suspension-cultured cells are treated with 100 mM NaCl, PLDalpha activity in cell extracts show a transient activation with a threefold increase at 1 h. The amount of OsPLDalpha protein decreases slightly in the cytosolic fractions, whereas it increases significantly in the tonoplast after NaCl treatment. Knockdown of OsPLD-1 prevents the NaCl-induced increase in the transcript level of OsVHA-A, encodes TP H+-ATPase, and OSA2, encodes PM H+-ATPase, as well as OsNHX1, encodes TP Na+/H+ antiporter); Oryza sativa [Shen 2011]
- Ni2+ (10 mM, 184% of initial activity); Acinetobacter radioresistens [Mao 2017]
- Ni2+ (marked stimulation); Rattus norvegicus [Ueda 2001]
- Sn2+ (slight inhibition); Streptomyces hachijoensis [Okawa 1974]
- Sn2+ (stimulates in the absence of Triton X-100); Actinomadura sp. [Kokusho 1987]
- Sr2+ (marked stimulation); Rattus norvegicus [Ueda 2001]
- Zn2+ (catalytically active Zn2+); Rattus norvegicus [Wang 2006]

Activators (+):
- PLD activity is modified by microtubule dynamics; Nicotiana tabacum [Pejchar 2008]
- PLD1 is activated by oxidative stress in various cell lines. Reactive oxygen species-induced PLD1 activation involves PKC and tyrosine kinases in various mammalian cell systems; Homo sapiens [Cowell 2009]
- PLD2 activity is enhanced by PMA/ionomycin stimulation; Homo sapiens [Hamdi 2008]
- PLDepsilon activity and phosphatidic acid content enhance growth under hyperosmotic stres; Arabidopsis thaliana [Hong 2009b]
- [D-Ala2,Me Phe4,Glyol5]enkephalin and beta-endorphin strongly induce PLD2 activation, whereas the non-endocytotic drugs morphine and buprenorphine do not activate PLD2; Homo sapiens [Koch 2009]
- acidic extracellular pH induces enzyme activity both via Ca2+ influx and acidic shingomyelinase; Mus musculus [Kato 2007]
- activation mechanism of PLD in macropinocytosis, overview; Rattus norvegicus [Haga 2009]
- activity of phospholipase D in plants increases under different hyperosmotic stresses, such as dehydration, drought, and salinity, overview; Arabidopsis thaliana [Hong 2009a]
- adhesion of myeloid-macrophage cell lines to fibronectin is accompanied by marked stimulation of enzyme activity; Homo sapiens [Iyer 2006]
- enzyme is independent of phosphatidylinositol-4,5-bisphosphate; Brassica juncea [Khatoon 2007]
- epidermal growth factor triggers the activation of PLD in various cell types, such as a Chinese hamster lung fibroblast cell line, CCL39, and a Chinese hamster embryo fibroblast cell line, IIC9; Cricetulus griseus [Lee 2009b]
- epidermal growth factor triggers the activation of PLD in various cell types, such as a bovine luteal cell line; Bos taurus [Lee 2009b]
- epidermal growth factor triggers the activation of PLD in various cell types, such as calvarial osteoblastic cells and 3Y1 rat fibroblasts; Rattus norvegicus [Lee 2009b]
- epidermal growth factor triggers the activation of PLD in various cell types, such as immortalized rabbit corneal epithelial cells; Oryctolagus cuniculus [Lee 2009b]
- epidermal growth factor triggers the activation of PLD in various cell types, such as mouse embryo fibroblasts, MEFs, a mouse myoblast cell line, C2C12, and a mouse embryo fibroblast cell line Swiss 3T3; Mus musculus [Lee 2009b]
- epidermal growth factor triggers the activation of PLD in various cell types, such as osteoblastic cells, a human embryonic kidney cell line HEK-293, a human epidermoid carcinoma cell line A-431, a human cervical cancer cell line HeLa, and human dermal fibroblasts; Homo sapiens [Lee 2009b]
- in some physiological settings, the PLD2 activity appears to be regulated by the classical MAP kinase, extracellular signal-regulated kinase pathway; Mus musculus, Rattus norvegicus [Kanaho 2009]
- in some physiological settings, the PLD2 activity appears to be regulated by the classical MAP kinase, extracellular signal-regulated kinase pathway. In neutrophilic HL-60 cells and HEK 293T cells stably expressing fMLP receptors, PLD2 is activated through ERK1/2 MAP kinase upon fMLP stimulation; Homo sapiens [Kanaho 2009]
- interaction of the PLD1 PX domain with phosphatidylinositol 3,4,5-trisphosphate and/or phosphatidic acid (or phosphatidylserine) may be an important factor in the spatiotemporal regulation and activation of PLD1; Rattus norvegicus [Stahelin 2004]
- mechanical stimulation of skeletal muscle with intermittent passive stretch ex vivo induces phospholipase D activation, phosphatidic acid accumulation, and signaling by mTOR, i.e. mammalian target of rapamycin; Mus musculus [Hornberger 2006]
- no activation by phorbol-12-myristate-13-acetate or GTPgammaS; Tetrahymena pyriformis [Wang 2001a]
- no activation by stearic or palmitic acid; Arabidopsis thaliana [Wang 2001b]
- no activation of thymocyte enzyme by eicosapentaenoic acid. Negative correlation of enzyme activation and proliferative response of thymocytes to fatty acids; Rattus norvegicus [Benzaria 2007]
- no inhibition of PLD by WRW4; Rattus norvegicus [Brandenburg 2008]
- no requirement for phosphatidylethanolamine in substrate vesicles, comparison of isozymes; Arabidopsis thaliana [Qin 2002]
- not activating: AMP; Homo sapiens [Huang 2000]
- overexpression of tumor suppressor PTEN results in 30% increase in basal enzyme activity; Homo sapiens [Alvarez-Breckenridge 2007]
- overview on activating compounds and mechanism; Mammalia [Exton 2000]
- phorbol 12-myristate 13-acetate induces PLD2 activation via the involvement of protein kinase Calpha. PLD2 becomes phosphorylated on both Ser and Thr residues. Interaction rather than phosphorylation underscores the activation of PLD2 by protein kinase Calpha in vivo. Phosphorylation may contribute to the inactivation of the enzyme; Chlorocebus aethiops [Chen 2004]
- the overexpression of tuberous sclerosis complex 2, TSC2, suppresses PLD1 activation, whereas the knockdown or deletion of TSC2 leads to elevated basal activity of PLD; Homo sapiens [Sun 2008]
- (D-Ala2, methyl-Phe4, Glyol5)enkephalin (treatment of cells co-expressing isoform PLD2 and my-opioid receptor MOR1 leads to increase in PLD2 activity and an induction of receptor endocytosis); Homo sapiens [Koch 2006]
- 1-palmitoyl-2-oleoyl-sn-glycerol 3-phosphate (500fold stimulation is observed upon incorporation of 10 mol 1-palmitoyl-2-oleoyl-sn-glycerol 3-phosphate (POPA) into 1-palmitoyl-2-oleoyl-sn-glycero-3-phosphocholine (POPC) vesicles in the presence of Ca2+ ions. Differential scanning calorimetry shows that the POPA-specific activation correlates with the phase behavior of the POPC/POPA vesicles in the presence of Ca2+ ions); Brassica oleracea [Kuppe 2008]
- 24R,25(OH)2D3 (PLD is activated by 24R,25(OH)2D3 in a surface-dependent manner); Homo sapiens [Fang 2010]
- 3-(3,4-dichlorophenyl)-1,1-dimethylurea (inhibitor of electron transport in chloroplast, stimulation of enzyme activity in green seedling); Avena sativa [Kabachevskaya 2006]
- 4beta-phorbol-12,13-didecanoate (i.e. 4betaPDD, a phorbol ester); Homo sapiens [Everett 2010]
- [D-Ala2,Me Phe4,Glyol5]enkephalin (opioid receptor-mediated activation); Homo sapiens [Koch 2009]
- abscisic acid (rapid induction of isoform PLDbeta1, enzyme stimulates abscisic acid signaling by activating SAP kinase, thus repressing GAmyb expression and inhibiting seed germination); Oryza sativa [Li 2007]
- ADP (at 1 mM, 200% of control activity); Homo sapiens [Huang 2000]
- ADP-ribosylation factor (GTP dependent activation); Homo sapiens, Rattus norvegicus, Bos taurus [Hodgkin 1999, Min 1998, Kim 1996]
- ADP-ribosylation factor (required for activity); Homo sapiens [Hodgkin 1999]
- ADP-ribosylation factor 1 (i.e. Arf1, a small G protein, stimulates PLD hydrolytic activity); Homo sapiens [El Azreq 2010]
- ADP-ribosylation factor 6 (i.e. Arf6, a small G protein, stimulates PLD hydrolytic activity); Homo sapiens [El Azreq 2010]
- albumin; Streptomyces chromofuscus [Imamura 1979]
- amyloid beta peptide (residues 1-42, i.e. Abeta1-42, a formyl-peptid-receptor-like 1 agonist, activates 3-4fold in microglia and astrocytes, respectively, at 0.001 mM. Endocytosis of Abeta1-42 in glial cells is PLD-dependent); Rattus norvegicus [Brandenburg 2008]
- arachidonic acid (only in presence of Mg2+); Sus scrofa [Okamura 1994]
- ARF GTPases (all ARF proteins 1-6 stimulate PLD to a similar extent); Mus musculus, Rattus norvegicus [Rudge 2009]
- ARF GTPases (all ARF proteins 1-6 stimulate PLD1 and PLD2 to a similar extent); Homo sapiens [Rudge 2009]
- ARF protein (ARF family small GTPases, which are composed of six isoforms, ARF1-6 act as PLD activators, they activates PLD1 and PLD2. ARFs are myristoylated at their N-terminal glycine residue and this lipid modification is required to fully activate PLD1 [11,12]. In the ARF-dependent activation of PLD1, phosphatidylinositol 4,5-disphosphate is an essential cofactor. Phosphatidylinositol 3,4,5-trisphosphate and phosphatidylinositol 4,5-disphosphate act as cofactors and bind to the PX domain, which is also responsible for protein-protein interactions. PLD2 directly interacts with the phosphatidylinositol 4-phosphate 5-kinase); Mus musculus, Homo sapiens, Rattus norvegicus [Kanaho 2009]
- ARF protein (small G proteins of the Rho and Arf families activate phospholipase D1); Rattus norvegicus [Glitsch 2010]
- Arf proteins (activate isozyme PLD1 and a truncated form of PLD2); Homo sapiens [Donaldson 2009]
- Arf-1 (the catalytic activator stimulates PLD1 by enhancing the catalytic constant kcat. Full-length enzyme and N-terminally truncated enzyme are strongly activated by Arf-1-GTPgammaS); Rattus norvegicus [Henage 2006]
- Arf1 protein (activates PLD, acts synergistically with CtBP1/BARS in activation of PLD, dependent on GTPgammaS or GTP but not on GDP, overview); Rattus norvegicus [Haga 2009]
- Arf1 protein (activates PLD2 and PLD1 in vitro); Cricetulus griseus, Mus musculus, Homo sapiens, Rattus norvegicus, Bos taurus, Oryctolagus cuniculus [Lee 2009b]
- Arf4 protein (in 293T cells overexpressing EGFR, Arf4 associates with the cytoplasmic region of EGFR and directly regulates PLD2 activation, but not PLD1 activation); Homo sapiens [Lee 2009b]
- ATP (at 1 mM, 320% of control activity, 1 mM ATP + 0.1 mM GTP, 720% of control activity, effect is abolished by neomycin); Homo sapiens [Huang 2000]
- ATP (extracellular application of nucleotides stimulates enzyme activity and shows a sustained activation of extracellular signal-regulated kinase. Effects on enzyme and extracellular signal-regulated kinase are not additive and not coupled to DNA synthesis. Best effects are with ATP and UTP at 0.01 mM and above); Rattus norvegicus [Benitez-Rajal 2006]
- benzothiadiazole (rapid activation of isoforms PLDalpha, PLDbeta/gamma, PLDdelta. Strongest response for PLDbeta/gamma); Brassica napus [Profotova 2006]
- beta-endorphin (opioid receptor-mediated activation); Homo sapiens [Koch 2009]
- butanol (transphosphatidylation increases activity); Saccharomyces cerevisiae [Ella 1995]
- Ca2+ (inhibits the PLD37/18-catalyzed hydrolysis of dibutyroylphosphatidylcholine at basic pH values, but activates the enzyme more than twofold at pH 5.5. Addition of Ca2+ at pH 8.0 increases the transphosphatidylation activity 2.5- and 3.5fold with 5 and 20 mM Ca2+, respectively. At pH 9.0, Ca2+ inhibits both phosphohydrolase and transferase activities with much less inhibition to the latter); Streptomyces chromofuscus [Yang 2004]
- Ca2+ (required, 1 mM); Saccharomyces cerevisiae [Tang 2002]
- cAMP (at 1 mM, 273% of control activity); Homo sapiens [Huang 2000]
- Carbachol (PLD1 is activated by cholinergic agonists. Atropine inhibits this PLD1 activation); Rattus norvegicus [Hodges 2011]
- Cdc42 (in addition to interactions with Rac and Rho, PLD1 is regulated by Cdc42); Mus musculus, Homo sapiens, Rattus norvegicus [Rudge 2009]
- Cdc42 (stimulation of full-length enzyme and N-terminally truncated enzyme by GTPgammaS-loaded Cdc42); Rattus norvegicus [Henage 2006]
- CHAPS; Bos taurus [Salvador 1998]
- CHAPS (activates 1.8fold at 1.5%); Streptomyces tendae [Mander 2009]
- CHAPS (relative activity: 195%); Streptomyces sp. [Simkhada 2009a]
- CHAPS (relative activity: 201); Streptomyces olivochromogenes [Simkhada 2009b]
- cholera toxin (stimulation of enzyme); Triticum turgidum subsp. durum [Navari-Izzo 2006]
- cholic acid; Actinomadura sp. [Kokusho 1987]
- Collagen (adhesion of myeloid-macrophage cell lines to fibronectin is accompanied by marked stimulation of enzyme activity); Homo sapiens [Iyer 2006]
- CpG oligodeoxynucleotides (induce PLD activation, increase PLD activity, PLD-dependent reactive oxygen intermediate production, PLD-dependent phagolysosome maturation, and PLD-dependent intracellular mycobacterial killing in type II alveolar epithelial cells); Homo sapiens [Greco 2009]
- CtBP1/BARS (a short splice variant of the CtBP1 gene and a physiological activator of PLD1 required in agonist-induced macropinocytosis. Stimulation of cells by serum or EGF results in the association of CtBP1/BARS with PLD1, which is specifically blocked by 1-butanol. CtBP1/BARS acts synergistically with ARF1 protein in activation of PLD, dependent on GTPgammaS or GTP but not on GDP, overview); Rattus norvegicus [Haga 2009]
- Cu2+ (very rapid induction of enzyme accompanied by accumulation of both phosphatidic acid and phosphatidylbutanol. Highest activity 2 h after copper addition, decrease thereafter. Enhanced enzyme gene expression contributes to the increase in activity); Triticum turgidum subsp. durum [Navari-Izzo 2006]
- deoxycholic acid (activates 2.2fold at 1.5%); Streptomyces tendae [Mander 2009]
- deoxycholic acid (relative activity: 246%); Streptomyces olivochromogenes [Simkhada 2009b]
- deoxycholic acid (relative activity: 273%); Streptomyces sp. [Simkhada 2009a]
- diacylglycerol (interaction of phospholipase D with the lipidic activator at the air-water interface); Streptomyces chromofuscus [El Kirat.K.; Chauvet 2004]
- dithiothreitol; Brassica oleracea [Allgyer 1979]
- docosahexaenoic acid; Rattus norvegicus [Benzaria 2007]
- dynamin (a large GTPase, can interact with PLD in a GTP dependent manner in vitro); Cricetulus griseus, Mus musculus, Homo sapiens, Rattus norvegicus, Bos taurus, Oryctolagus cuniculus [Lee 2009b]
- EDTA; Homo sapiens [Vinggaard 1995]
- ethanol; Bos taurus [Salvador 1998]
- ethanol (transphosphatidylation increases activity); Saccharomyces cerevisiae [Ella 1995]
- ethyl ether; Streptomyces chromofuscus, Streptomyces hachijoensis, Arachis hypogaea [Imamura 1979, Okawa 1974, Tzur 1972]
- ethyl ether (essential); Brassica oleracea [Yang 1969]
- ethyl ether (stimulates); Actinomadura sp. [Kokusho 1987]
- ethyl ether (stimulates in the presence of Ca2+); Rattus norvegicus [Taki 1979]
- fibronectin (adhesion of primary neutrophils and monocyte-derived macrohages as well as myeloid-macrophage cell lines to fibronectin is accompanied by marked stimulation of enzyme activity); Homo sapiens [Iyer 2006]
- fibronectin (in OVAR-3 cells fibronectin-mediated integrin activation specifically induces cell spreading which activates PLD); Homo sapiens [Chae 2008]
- formylmethionyl-leucyl-proline (i.e. fMLF, activates 4fold in microglia and astrocytes, respectively, at 0.001 mM, the activation is inhibited by WRW4, a formyl-peptid-receptor-like 1 antagonist); Rattus norvegicus [Brandenburg 2008]
- Fusobacterium nucleatum cell wall extract (stimulation); Homo sapiens [Krisanaprakornkit 2008]
- GDP (at 1 mM, 312% of control activity); Homo sapiens [Huang 2000]
- Grb2 protein (directly interacts with and activates PLD2 through its SH2 domain, which in turn activates ERK1/2, upon EGF stimulation); Homo sapiens [Kanaho 2009]
- GTP; Homo sapiens, Rattus norvegicus, Sus scrofa [Hodgkin 1999, Min 1998, Brown 1995]
- GTP (at 0.1 mM, 273% of control activity, 1 mM ATP + 0.1 mM GTP, 720% of control activity, effect is abolished by neomycin); Homo sapiens [Huang 2000]
- GTP-binding proteins (the PLD1 isoform can be activated by GTP-binding proteins, PKC, and tyrosine kinases. Synergistic activation of PLD1 with combinations of ARF and Rho, Rho and PKC, and ARF and PKC. Isozyme PLD2 remains unaffected by these activators); Homo sapiens [Webb 2010]
- GTPases (PLD1 is activated by PKCalpha and GTPases such as RhoA, RacI, Cdc42, and ADP-ribosylation factor, ARF, whereas PLD2 is not); Homo sapiens [Fang 2010]
- GTPgammaS (at 0.005 mM, 446% of control activity); Homo sapiens [Huang 2000]
- GTPgammaS (membrane fraction, 5fold increase in activity, membrane plus cytosolic fraction, 8fold increase in activity); Rattus norvegicus [Devlin 2000]
- guanosine 5'-3-O-(thio)triphosphate (GTP analog); Rattus norvegicus, Homo sapiens [Min 1998, Rumenapp 1997]
- H2O2 (exposure of cells to H2O2 leads to transient increase in activity followed by 90% decrease); Saccharomyces cerevisiae [Tang 2002]
- H2O2 (isozyme PLDdelta is activated by H2O2); Arabidopsis thaliana [Hong 2009a]
- Hg2+ (mercury chloride, and methylmercury, activates PLD, the stimulation is regulated by Ca2+ and calmodulin, mechanism, overview. Calcium chelating agents and calcium depletion, e.g. by EGTA, calmodulin inhibitors, e.g. calmidazolium chloride and trifluoperazine, and L-type calcium channel blockers nifedipine, nimodipine, and diltiazem attenuate the stimulation of PLD by mercury, overview); Bos taurus [Peltz 2009]
- histamine (evokes a transient increase in intraendothelial Ca2+-concentration and enhancey PLD activity significantly. A significant fraction of PLD1 translocates to the plasma membrane after 5 min of histamine stimulation of HUVECs); Homo sapiens [Disse 2009]
- iodoacetic acid (rapid induction of isoform PLDbeta1); Oryza sativa [Li 2007]
- ionomycin; Homo sapiens [Knoepp 2008]
- ionomycin (a Ca2+ ionophore); Homo sapiens [Everett 2010]
- L-ascorbic acid (activates the lipid signaling enzyme PLD at pharmacological doses, 5 mM, in the bovine lung microvascular endothelial cells, with modulation of PLD activation by phospholipase A2, PLA2. Antioxidants attenuate vitamin C-induced PLA2 , e.g. N-acetylcysteine, propyl gallate, or enzyme catalase activation); Bos taurus [Steinhour 2008]
- light (light-dependent increase in PLD activity); Sorghum bicolor [Monreal 2010]
- linoleic acid; Rattus norvegicus, Homo sapiens [Benzaria 2007, Gemeinhardt 2008]
- linoleic acid (less than oleic acid); Arabidopsis thaliana [Wang 2001b]
- linoleic acid (only in presence of Mg2+); Sus scrofa [Okamura 1994]
- linolenic acid; Homo sapiens [Gemeinhardt 2008]
- linolenic acid (less than oleic acid); Arabidopsis thaliana [Wang 2001b]
- lysophosphatidic acid; Sus scrofa [Okamura 1994]
- lysophosphatidylserine (stimulates PLD activity in a concentration-dependent manner and approximately 5fold and 8fold increases in CYP1A2 and CYP2E1 activities, respectively, are shown in the presence of 2 mol% of the lysophosphatidylserine when compared to a 100% phosphatidylcholine matrix. LysoPS also accompanies conformational changes in both CYP1A2 and CYP2E1 when assayed by circular dichroism); Homo sapiens, Rattus norvegicus [Cho 2008]
- mastoparan; Homo sapiens [Gemeinhardt 2008]
- mastoparan (G-protein inhibitor, treatment of roots results in accumulation of both phosphatidic acid and phosphatidylbutanol); Triticum turgidum subsp. durum [Navari-Izzo 2006]
- mastoparan (a PLD activity stimulator); Silybum marianum [Madrid 2010]
- methyl jasmonate (rapid activation of isoforms PLDalpha, PLDbeta/gamma, PLDdelta); Brassica napus [Profotova 2006]
- methyl {(1S,2S)-3-oxo-2-[(2Z)-pent-2-en-1-yl]cyclopentyl}acetate (increases PLD activity); Silybum marianum [Madrid 2010]
- my-opioid receptor variant MOR1D (activation of isoform PLD2); Homo sapiens [Koch 2006]
- myristic acid; Rattus norvegicus [Benzaria 2007]
- okadaic acid; Homo sapiens [Knoepp 2008]
- oleic acid (best stimulation, optimal at 0.5 mM, stimulates binding to substrate, in presence of Ca2+); Arabidopsis thaliana [Wang 2001b]
- oleic acid (only in presence of Mg2+); Sus scrofa [Okamura 1994]
- phenylephrine (increases phosphatidylbutanol formation in CCL39 cells); Cricetulus griseus [Taves 2008]
- phorbol 12-myristate 13-acetate (a protein kinase C activator also activates PLD, activation is inhibited by 1-butanol); Homo sapiens [Park 2009]

References:
[Yang 1969] Yang, S.F. Phospholipase D from savoy cabbage (1969), Methods Enzymol., 14, 208-210.
[Kokusho 1987] Kokusho, Y.; Kato, S.; Machida, H.; Iwasaki, S. Purification and properties of phospholipase D from Actinomadura sp.strain no.362 (1987), Agric. Biol. Chem., 51, 2515-2524.
[Allgyer 1979] Allgyer, T.T.; Wells, M.A. Phospholipase D from savoy cabbage: purification and preliminary kinetic characterization (1979), Biochemistry, 18, 5348-5353.
[Taki 1979] Taki, T.; Kanfer, J.N. Partial purification and properties of a rat brain phospholipase (1979), J. Biol. Chem., 254, 9761-9765.
[Imamura 1979] Imamura, S.; Horiuti, Y. Purification of Streptomyces chromofuscus phospholipase D by hydrophobic affinity chromatography on palmitoyl cellulose (1979), J. Biochem., 85, 79-95.
[Okawa 1974] Okawa, Y.; Yamaguchi, T. Studies on phospholipases from Streptomyces (1974), J. Biochem., 78, 363-372.
[Tzur 1972] Tzur, R.; Shapiro, B. Purification of phospholipase D from peanuts (1972), Biochim. Biophys. Acta, 280, 290-296.
[Hodgkin 1999] Hodgkin, M.N.; Clark, J.M.; Rose, S.; Saqib, K.; Wakelam, M.J. Characterization of the regulation of phospholipase D activity in the detergent-insoluble fraction of HL60 cells by protein kinase C and small G-proteins (1999), Biochem. J., 339, 87-93.
[Vinggaard 1995] Vinggaard, A.M.; Hansen, H.S. Characterization and partial purification of phospholipase D from human placenta (1995), Biochim. Biophys. Acta, 1258, 169-176.
[Min 1998] Min, D.S.; Park, S.K.; Exton, J.H. Characterization of a rat brain phospholipase D isozyme (1998), J. Biol. Chem., 273, 7044-7051.
[Brown 1995] Brown, H.A.; Gutowski, S.; Kahn, R.A.; Sternweis, P.C. Partial purification and characterization of Arf-sensitive phospholipase D from porcine brain (1995), J. Biol. Chem., 270, 14935-14943.
[Okamura 1994] Okamura, S.; Yamashita, S. Purification and characterization of phosphatidylcholine phospholipase D from pig lung (1994), J. Biol. Chem., 269, 31207-31213.
[Kim 1996] Kim, J.H.; Suh, Y.J.; Lee, T.G.; Kim, Y.; Bae, S.S.; Kim, M.J.; Lambeth, J.D.; Suh, P.G.; Ryu, S.H. Inhibition of phospholipase D by a protein factor from bovine brain cytosol. Partial purification and characterization of the inhibition mechanism (1996), J. Biol. Chem., 271, 25213-25219.
[Rumenapp 1997] Rumenapp, U.; Schmidt, M.; Wahn, F.; Tapp, E.; Grannass, A.; Jakobs, K.H. Characteristics of protein-kinase-C- and ADP-ribosylation-factor-stimulated phospholipase D activities in human embryonic kidney cells (1997), Eur. J. Biochem., 248, 407-414.
[Ella 1995] Ella, K.M.; Dolan, J.W.; Meier, K.E. Characterization of a regulated form of phospholipase D in the yeast Saccharomyces cerevisiae (1995), Biochem. J., 307, 799-805.
[Salvador 1998] Salvador, G.A.; Giusto, N.M. Characterization of phospholipase D activity in bovine photoreceptor membranes (1998), Lipids, 33, 853-860.
[Exton 2000] Exton, J.H. Phospholipase D (2000), Ann. N. Y. Acad. Sci., 905, 61-68.
[Ueda 2001] Ueda, N.; Liu, Q.; Yamanaka, K. Marked activation of the N-acylphosphatidylethanolamine-hydrolyzing phosphodiesterase by divalent cations (2001), Biochim. Biophys. Acta, 1532, 121-127.
[Tang 2002] Tang, X.; Waksman, M.; Ely, Y.; Liscovitch, M. Characterization and regulation of yeast Ca2+-dependent phosphatidylethanolamine-phospholipase D activity (2002), Eur. J. Biochem., 269, 3821-3830.
[Wang 2001a] Wang, S.; Banno, Y.; Nakashima, S.; Nozawa, Y. Enzymatic characterization of phospholipase D of protozoan Tetrahymena cells (2001), J. Eukaryot. Microbiol., 48, 194-201.
[Huang 2000] Huang, Y.; Zhang, X.Y.; Liu, F.; Chen, H.L. Regulation of phospholipase D from human hepatocarcinoma cell line by purine nucleotides and protein kinase A (2000), Mol. Cell. Biochem., 207, 3-8.
[Devlin 2000] Devlin, M.A.; Das, S.; Singh, I.; Bourgoin, S.; Brindley, D.N.; Ginsberg, J. The characterization of phospholipase D in FRTL-5 thyroid cells (2000), Mol. Cell. Endocrinol., 167, 107-115.
[Wang 2001b] Wang, C.; Wang, X. A novel phospholipase D of Arabidopsis that is activated by oleic acid and associated with the plasma membrane (2001), Plant Physiol., 127, 1102-1112.
[Qin 2002] Qin, C.; Wang, X. The Arabidopsis phospholipase D family. Characterization of a calcium-independent and phosphatidylcholine-selective PLD zeta 1 with distinct regulatory domains (2002), Plant Physiol., 128, 1057-1068.
[Chen 2004] Chen, J.S.; Exton, J.H. Regulation of phospholipase D2 activity by protein kinase Calpha (2004), J. Biol. Chem., 279, 22076-22083.
[El Kirat.K.; Chauvet 2004] El Kirat.K.; Chauvet, J.P.; Roux, B.; Besson, F. Streptomyces chromofuscus phospholipase D interaction with lipidic activators at the air-water interface (2004), Biochim. Biophys. Acta, 1661, 144-153.
[Yang 2004] Yang, H.; Roberts, M.F. Expression and characterization of a heterodimer of Streptomyces chromofuscus phospholipase D (2004), Biochim. Biophys. Acta, 1703, 43-51.
[Stahelin 2004] Stahelin, R.V.; Ananthanarayanan, B.; Blatner, N.R.; Singh, S.; Bruzik, K.S.; Murray, D.; Cho, W. Mechanism of membrane binding of the phospholipase D1 PX domain (2004), J. Biol. Chem., 279, 54918-54926.
[Henage 2006] Henage, L.G.; Exton, J.H.; Brown, H.A. Kinetic analysis of a mammalian phospholipase D: Allosteric modulation by monomeric GTPases, protein kinase C, and polyphosphoinositides (2006), J. Biol. Chem., 281, 3408-3417.
[Kabachevskaya 2006] Kabachevskaya, A.M.; Liakhnovich, G.V.; Kisel, M.A.; Volotovski, I.D. Red/far-red light modulates phospholipase D activity in oat seedlings: Relation of enzyme photosensitivity to photosynthesis (2006), J. Plant Physiol., 164, 108-110.
[Hornberger 2006] Hornberger, T.A.; Chu, W.K.; mak, Y.W.; Hsiung, J.W.; Huang, S.A.; Chien, S. The role of phospholipase D and phosphatidic acid in the mechanical activation of mTOR signaling in skeletal muscle (2006), Proc. Natl. Acad. Sci. USA, 103, 4741-4746.
[Benitez-Rajal 2006] Benitez-Rajal, J.; Lorite, M.J.; Burt, A.D.; Day, C.P.; Thompson, M.G. Phospholipase D and extracellular signal-regulated kinase in hepatic stellate cells: effects of platelet-derived growth factor and extracellular nucleotides (2006), Am. J. Physiol. Gastrointest. Liver Physiol., 291, G977-G986.
[Li 2007] Li, G.; Lin, F.; Xue, H.W. Genome-wide analysis of the phospholipase D family in Oryza sativa and functional characterization of PLD beta 1 in seed germination (2007), Cell Res., 17, 881-894.
[Kato 2007] Kato, Y.; Ozawa, S.; Tsukuda, M.; Kubota, E.; Miyazaki, K.; St-Pierre, Y.; Hata, R. Acidic extracellular pH increases calcium influx-triggered phospholipase D activity along with acidic sphingomyelinase activation to induce matrix metalloproteinase-9 expression in mouse metastatic melanoma (2007), FEBS J., 274, 3171-3183.
[Alvarez-Breckenridge 2007] Alvarez-Breckenridge, C.A.; Waite, K.A.; Eng, C. PTEN regulates phospholipase D and phospholipase C (2007), Hum. Mol. Genet., 16, 1157-1163.
[Krisanaprakornkit 2008] Krisanaprakornkit, S.; Chotjumlong, P.; Kongtawelert, P.; Reutrakul, V. Involvement of phospholipase D in regulating expression of anti-microbial peptide human beta-defensin-2 (2008), Int. Immunol., 20, 21-29.
[Khatoon 2007] Khatoon, H.; Talat, S.; Younus, H. Identification and partial characterization of a highly active and stable phospholipase D from Brassica juncea seeds (2007), Int. J. Biol. Macromol., 40, 232-236.
[Wang 2006] Wang, J.; Okamoto, Y.; Morishita, J.; Tsuboi, K.; Miyatake, A.; Ueda, N. Functional analysis of the purified anandamide-generating phospholipase D as a member of the metallo-beta-lactamase family (2006), J. Biol. Chem., 281, 12325-12335.
[Iyer 2006] Iyer, S.S.; Agrawal, R.S.; Thompson, C.R.; Thompson, S.; Barton, J.A.; Kusner, D.J. Phospholipase D1 regulates phagocyte adhesion (2006), J. Immunol., 176, 3686-3696.
[Koch 2006] Koch, T.; Wu, D.F.; Yang, L.Q.; Brandenburg, L.O.; Hoellt, V. Role of phospholipase D2 in the agonist-induced and constitutive endocytosis of G-protein coupled receptors (2006), J. Neurochem., 97, 365-372.
[Benzaria 2007] Benzaria, A.; Meskini, N.; Dubois, M.; Nemoz, G.; Lagarde, M.; Prigent, A.F. Phospholipase D as a potential target for the antiproliferative effects of polyunsaturated fatty acids in rat thymocytes (2007), J. Nutr. Biochem., 18, 228-235.
[Navari-Izzo 2006] Navari-Izzo, F.; Cestone, B.; Cavallini, A.; Natali, L.; Giordani, T.; Quartacci, M.F. Copper excess triggers phospholipase D activity in wheat roots (2006), Phytochemistry, 67, 1232-1242.
[Profotova 2006] Profotova, B.; Burketova, L.; Novotna, Z.; Martinec, J.; Valentova, O. Involvement of phospholipases C and D in early response to SAR and ISR inducers in Brassica napus plants (2006), Plant Physiol. Biochem., 44, 143-151.
[Cho 2008] Cho, E.Y.; Yun, C.H.; Chae, H.Z.; Chae, H.J.; Ahn, T. Lysophosphatidylserine-induced functional switch of human cytochrome P450 1A2 and 2E1 from monooxygenase to phospholipase D (2008), Biochem. Biophys. Res. Commun., 376, 584-589.
[Gemeinhardt 2008] Gemeinhardt, A.; Alfalah, M.; Gueck, T.; Naim, H.; Fuhrmann, H. The influence of linoleic and linolenic acid on activity and intracellular localisation of phospholipase D in COS-1 cells (2008), Biol. Chem., 390, 253-258.
[Simkhada 2009a] Simkhada, J.R.; Lee, H.J.; Jang, S.Y.; Kim, J.H.; Lee, H.C.; Sohng, J.K.; Yoo, J.C. A novel low molecular weight phospholipase D from Streptomyces sp. CS684 (2009), Biores. Technol., 100, 1388-1393.
[Simkhada 2009b] Simkhada, J.R.; Lee, H.J.; Jang, S.Y.; Cho, S.S.; Park, E.J.; Sohng, J.K.; Yoo, J.C. A novel alkalo- and thermostable phospholipase D from Streptomyces olivochromogenes (2009), Biotechnol. Lett., 31, 429-435.
[Disse 2009] Disse, J.; Vitale, N.; Bader, M.F.; Gerke, V. Phospholipase D1 is specifically required for regulated secretion of von Willebrand factor from endothelial cells (2009), Blood, 113, 973-980.
[Kuppe 2008] Kuppe, K.; Kerth, A.; Blume, A.; Ulbrich-Hofmann, R. Calcium-induced membrane microdomains trigger plant phospholipase D activity (2008), ChemBioChem, 9, 2853-2859.
[Chae 2008] Chae, Y.C.; Kim, J.H.; Kim, K.L.; Kim, H.W.; Lee, H.Y.; Heo, W.D.; Meyer, T.; Suh, P.G.; Ryu, S.H. Phospholipase D activity regulates integrin-mediated cell spreading and migration by inducing GTP-Rac translocation to the plasma membrane (2008), Mol. Biol. Cell, 19, 3111-3123.
[Monreal 2010] Monreal, J.A.; Lopez-Baena, F.J.; Vidal, J.; Echevarria, C.; Garcia-Maurino, S. Involvement of phospholipase D and phosphatidic acid in the light-dependent up-regulation of sorghum leaf phosphoenolpyruvate carboxylase-kinase (2010), J. Exp. Bot., 61, 2819-2827.
[Taves 2008] Taves, J.; Rastedt, D.; Canine, J.; Mork, D.; Wallert, M.A.; Provost, J.J. Sodium hydrogen exchanger and phospholipase D are required for alpha1-adrenergic receptor stimulation of metalloproteinase-9 and cellular invasion in CCL39 fibroblasts (2008), Arch. Biochem. Biophys., 477, 60-66.
[Mander 2009] Mander, P.; Simkhada, J.R.; Cho, S.S.; Park, S.J.; Choi, H.S.; Lee, H.C.; Sohng, J.K.; Yoo, J.C. A novel Ca2+-dependent phospholipase D from Streptomyces tendae, possessing only hydrolytic activity (2009), Arch. Pharm. Res., 32, 1461-1467.
[Hamdi 2008] Hamdi, S.M.; Cariven, C.; Coronas, S.; Malet, N.; Chap, H.; Perret, B.; Salles, J.P.; Record, M. Potential role of phospholipase D2 in increasing interleukin-2 production by T-lymphocytes through activation of mitogen-activated protein kinases ERK1/ERK2 (2008), Biochim. Biophys. Acta, 1781, 263-269.
[Donaldson 2009] Donaldson, J.G. Phospholipase D in endocytosis and endosomal recycling pathways (2009), Biochim. Biophys. Acta, 1791, 845-849.
[Rudge 2009] Rudge, S.A.; Wakelam, M.J. Inter-regulatory dynamics of phospholipase D and the actin cytoskeleton (2009), Biochim. Biophys. Acta, 1791, 856-861.
[Lee 2009b] Lee, C.S.; Kim, K.L.; Jang, J.H.; Choi, Y.S.; Suh, P.G.; Ryu, S.H. The roles of phospholipase D in EGFR signaling (2009), Biochim. Biophys. Acta, 1791, 862-868.
[Kanaho 2009] Kanaho, Y.; Funakoshi, Y.; Hasegawa, H. Phospholipase D signalling and its involvement in neurite outgrowth (2009), Biochim. Biophys. Acta, 1791, 898-904.
[Park 2009] Park, M.H.; Ahn, B.H.; Hong, Y.K.; Min, D.S. Overexpression of phospholipase D enhances matrix metalloproteinase-2 expression and glioma cell invasion via protein kinase C and protein kinase A/NF-kappaB/Sp1-mediated signaling pathways (2009), Carcinogenesis, 30, 356-365.
[Pejchar 2008] Pejchar, P.; Pleskot, R.; Schwarzerova, K.; Martinec, J.; Valentova, O.; Novotna, Z. Aluminum ions inhibit phospholipase D in a microtubule-dependent manner (2008), Cell Biol. Int., 32, 554-556.
[Greco 2009] Greco, E.; Santucci, M.B.; Quintiliani, G.; Papi, M.; De Spirito, M.; Fraziano, M. CpG oligodeoxynucleotides promote phospholipase D dependent phagolysosome maturation and intracellular mycobacterial killing in M. tuberculosis infected type II alveolar epithelial cells (2009), Cell. Immunol., 259, 1-4.
[Haga 2009] Haga, Y.; Miwa, N.; Jahangeer, S.; Okada, T.; Nakamura, S. CtBP1/BARS is an activator of phospholipase D1 necessary for agonist-induced macropinocytosis (2009), EMBO J., 28, 1197-1207.
[Glitsch 2010] Glitsch, M.D. Activation of native TRPC3 cation channels by phospholipase D (2010), FASEB J., 24, 318-325.
[Peltz 2009] Peltz, A.; Sherwani, S.I.; Kotha, S.R.; Mazerik, J.N.; O'Connor Butler, E.S.; Kuppusamy, M.L.; Hagele, T.; Magalang, U.J.; Kuppusamy, P.; Marsh, C.B.; Parinandi, N.L. Calcium and calmodulin regulate mercury-induced phospholipase D activation in vascular endothelial cells (2009), Int. J. Toxicol., 28, 190-206.
[Fang 2010] Fang, M.; Olivares-Navarrete, R.; Wieland, M.; Cochran, D.L.; Boyan, B.D.; Schwartz, Z. The role of phospholipase D in osteoblast response to titanium surface microstructure (2010), J. Biomed. Mater. Res. A, 93, 897-909.
[Cowell 2009] Cowell, C.F.; Doeppler, H.; Yan, I.K.; Hausser, A.; Umezawa, Y.; Storz, P. Mitochondrial diacylglycerol initiates protein-kinase D1-mediated ROS signaling (2009), J. Cell Sci., 122, 919-928.
[Madrid 2010] Madrid, E.; Corchete, P. Silymarin secretion and its elicitation by methyl jasmonate in cell cultures of Silybum marianum is mediated by phospholipase D-phosphatidic acid (2010), J. Exp. Bot., 61, 747-754.
[El Azreq 2010] El Azreq, M.A.; Garceau, V.; Harbour, D.; Pivot-Pajot, C.; Bourgoin, S.G. Cytohesin-1 regulates the Arf6-phospholipase D signaling axis in human neutrophils: impact on superoxide anion production and secretion (2010), J. Immunol., 184, 637-649.
[Koch 2009] Koch, T.; Seifert, A.; Wu, D.F.; Rankovic, M.; Kraus, J.; Boerner, C.; Brandenburg, L.O.; Schroeder, H.; Hoellt, V. mu-opioid receptor-stimulated synthesis of reactive oxygen species is mediated via phospholipase D2 (2009), J. Neurochem., 110, 1288-1296.
[Everett 2010] Everett, P.B.; Senogles, S.E. D3 dopamine receptor signals to activation of phospholipase D through a complex with Rho (2010), J. Neurochem., 112, 963-971.
[Steinhour 2008] Steinhour, E.; Sherwani, S.I.; Mazerik, J.N.; Ciapala, V.; O'Connor Butler, E.; Cruff, J.P.; Magalang, U.; Parthasarathy, S.; Sen, C.K.; Marsh, C.B.; Kuppusamy, P.; Parinandi, N.L. Redox-active antioxidant modulation of lipid signaling in vascular endothelial cells: vitamin C induces activation of phospholipase D through phospholipase A2, lipoxygenase, and cyclooxygenase (2008), Mol. Cell. Biochem., 315, 97-112.
[Webb 2010] Webb, L.M.; Arnholt, A.T.; Venable, M.E. Phospholipase D modulation by ceramide in senescence (2010), Mol. Cell. Biochem., 337, 153-158.
[Knoepp 2008] Knoepp, S.M.; Chahal, M.S.; Xie, Y.; Zhang, Z.; Brauner, D.J.; Hallman, M.A.; Robinson, S.A.; Han, S.; Imai, M.; Tomlinson, S.; Meier, K.E. Effects of active and inactive phospholipase D2 on signal transduction, adhesion, migration, invasion, and metastasis in EL4 lymphoma cells (2008), Mol. Pharmacol., 74, 574-584.
[Brandenburg 2008] Brandenburg, L.O.; Konrad, M.; Wruck, C.; Koch, T.; Pufe, T.; Lucius, R. Involvement of formyl-peptide-receptor-like-1 and phospholipase D in the internalization and signal transduction of amyloid beta 1-42 in glial cells (2008), Neuroscience, 156, 266-276.
[Hong 2009a] Hong, Y.; Zhang, W.; Wang, X. Phospholipase D and phosphatidic acid signalling in plant response to drought and salinity (2009), Plant Cell Environ., 33, 627-635.
[Hong 2009b] Hong, Y.; Devaiah, S.P.; Bahn, S.C.; Thamasandra, B.N.; Li, M.; Welti, R.; Wang, X. Phospholipase D epsilon and phosphatidic acid enhance Arabidopsis nitrogen signaling and growth (2009), Plant J., 58, 376-387.
[Sun 2008] Sun, Y.; Fang, Y.; Yoon, M.S.; Zhang, C.; Roccio, M.; Zwartkruis, F.J.; Armstrong, M.; Brown, H.A.; Chen, J. Phospholipase D1 is an effector of Rheb in the mTOR pathway (2008), Proc. Natl. Acad. Sci. USA, 105, 8286-8291.
[Hodges 2011] Hodges, R.R.; Guilbert, E.; Shatos, M.A.; Natarajan, V.; Dartt, D.A. Phospholipase D1, but not D2, regulates protein secretion via Rho/ROCK in a Ras/Raf-independent, MEK-dependent manner in rat lacrimal gland (2011), Invest. Ophthalmol. Vis. Sci., 52, 2199-2210.
[Shen 2011] Shen, P.; Wang, R.; Jing, W.; Zhang, W. Rice phospholipase Dalpha is involved in salt tolerance by the mediation of H+-ATPase activity and transcription (2011), J. Integr. Plant Biol., 53, 289-299.
[Mao 2017] Mao, X.; Liu, Q.; Qiu, Y.; Fan, X.; Han, Q.; Liu, Y.; Zhang, L.; Xue, C. Identification of a novel phospholipase D with high transphosphatidylation activity and its application in synthesis of phosphatidylserine and DHA-phosphatidylserine (2017), J. Biotechnol., 249, 51-58 .